Pyruvate fermentation to lactate in Chaenocephalus aceratus (Blackfin icefish) (Chaenichthys aceratus)

Class: Fermentation

Sub-pathway: (S)-lactate from pyruvate
Step 1 of 1: L-lactate dehydrogenase A chain, gene ldha, UniProt P69080, EC 1.1.1.27
  (S)-lactate + NAD(+) <=> pyruvate + NADH + H(+) [RHEA:23444]
  Location: Cytoplasm
  Function: Interconverts simultaneously and stereospecifically pyruvate and lactate with concomitant interconversion of NADH and NAD(+).
  Evidence for the pathway: by similarity
